Limonene and pinene degradation (pathway)

ModelSEED model template for fungi. Each reaction is followed by the functional roles that bring it into a model.

NAD + Perillyl alcohol <=> NADH + H+ + Perillaldehyde (rxn02772; conditional)
  requires: perillyl-alcohol dehydrogenase (EC 1.1.1.144)
H2O + NAD + Perillaldehyde <=> NADH + 2 H+ + Perillic acid (rxn04234; conditional)
ATP + CoA + Perillic acid <=> ADP + Phosphate + Perillyl-CoA (rxn04235; gapfilling)
ATP + CoA + Perillic acid <=> PPi + AMP + Perillyl-CoA (rxn04236; gapfilling)
alpha-Pinene-oxide <=> cis-2-Methyl-5-isopropylhexa-2,5-dienal (rxn02837; conditional)
H2O + Perillyl-CoA <=> 2-Hydroxy-4-isopropenylcyclohexane-1-carboxyl-CoA (rxn04237; conditional)
H2O + 4-Isopropenyl-2-oxy-cyclohexanecarboxyl-CoA <=> H+ + 3-Isopropenylpimelyl-CoA (rxn04238; conditional)
(1R,4R)-Dihydrocarvone <=> (1S,4R)-Iso-dihydrocarvone (rxn04246; gapfilling)
(1R,4S)-Iso-dihydrocarvone <=> (1S,4S)-Dihydrocarvone (rxn04247; gapfilling)
NADH + O2 + H+ + (+)-Limonene <=> H2O + NAD + Limonene oxide (rxn04264; conditional)
H2O + Limonene oxide <=> Limonene-1,2-diol (rxn04034; conditional)
  requires: limonene-1,2-epoxide hydrolase (EC 3.3.2.8)
NADPH + O2 + (1S,4R)-1-Hydroxy-2-oxolimonene <=> H2O + NADP + (3R)-3-Isopropenyl-6-oxoheptanoate (rxn04266; conditional)
NADH + O2 + H+ + alpha-Pinene <=> H2O + NAD + alpha-Pinene-oxide (rxn04269; conditional)
H2O + NAD + cis-2-Methyl-5-isopropylhexa-2,5-dienal <=> NADH + 2 H+ + cis-2-Methyl-5-isopropylhexa-2,5-dienoic acid (rxn04270; conditional)
ATP + CoA + cis-2-Methyl-5-isopropylhexa-2,5-dienoic acid <=> PPi + AMP + cis-2-Methyl-5-isopropylhexa-2,5-dienoyl-CoA (rxn11668; conditional)
H2O + cis-2-Methyl-5-isopropylhexa-2,5-dienoyl-CoA <=> 3-Hydroxy-2,6-dimethyl-5-methylene-heptanoyl-CoA (rxn04274; conditional)
NAD + 3-Hydroxy-2,6-dimethyl-5-methylene-heptanoyl-CoA <=> NADH + H+ + 2,6-Dimethyl-5-methylene-3-oxo-heptanoyl-CoA (rxn04276; gapfilling)
CoA + 2,6-Dimethyl-5-methylene-3-oxo-heptanoyl-CoA <=> Propionyl-CoA + 3-Isopropylbut-3-enoyl-CoA (rxn04277; conditional)
H2O + 3-Isopropylbut-3-enoyl-CoA <=> CoA + H+ + 3-Isopropylbut-3-enoic acid (rxn04278; conditional)
H2O + NAD + trans-2-Methyl-5-isopropylhexa-2,5-dienal <=> NADH + 2 H+ + trans-2-Methyl-5-isopropylhexa-2,5-dienoic acid (rxn04271; conditional)
ATP + CoA + trans-2-Methyl-5-isopropylhexa-2,5-dienoic acid <=> PPi + AMP + trans-2-Methyl-5-isopropylhexa-2,5-dienoyl-CoA (rxn11669; conditional)
H2O + trans-2-Methyl-5-isopropylhexa-2,5-dienoyl-CoA <=> 3-Hydroxy-2,6-dimethyl-5-methylene-heptanoyl-CoA (rxn04275; conditional)